Possible Homo sapiens genes, matched automatically to the figure's text: ACACB, ACACA, FAS, PIK3CA, PIK3CG, PIK3R3, PIK3R4, PIK3CB, PIK3CD, PIK3R5, PIK3R6, CAMP, DNMT1

Caption: Proposed Regulatory Pathway of Intracellular Lipid HomeostasisA high-sugar diet produces an excess of acetyl-CoA, which is the energy source for generation of ATP. The excess of acetyl-CoA can also be used for synthesis of cholesterol and subsequently for synthesis of oxysterols such as 25-hydroxycholesterol by key enzymes, 3-hydroxy-3-methyl-glutaryl-CoA reductase and cholesterol 25-hydroxylase (C25HL) (). 25HC activates LXR and upregulates SREBP-1C expression, which results in increasing biosynthesis of free fatty acids and triglycerides in a known pathway. On the other hand, 25HC enters nuclei and activates DNMT1, which selectively methylates CpG in promoter regions and silences gene expression, leading to down-regulation of many signaling pathways including PI3K, cAMP, insulin, NAFLD, and metabolic pathways. The dashed blue lines represent known pathways, and the red solid lines represent the proposed pathways. The proposed pathways play an important role in the occurrence of NAFLD and metabolic syndrome.
Paper: High Glucose Induces Lipid Accumulation via 25-Hydroxycholesterol DNA-CpG Methylation. Yaping Wang, et al. iScience. 2020 May 22;23(5):101102. PMC7225732, Figure 6
Pathway figure: Proposed Regulatory Pathway of Intracellular Lipid HomeostasisA high-sugar diet produces an excess of acetyl-CoA, which is the energy source for generation of ATP
